Pathway figure: GA1 and GA2 signal transduction pathway interactions
Paper: Related Dictyostelium G protein subunits Gα1 and Gα2 have different roles in chemotaxis and transcription factor regulation. Nicholas M. Kiger, et al. BMC Mol Cell Biol. 2026;27(NA). PMC12849267, F5
Candidate Homo sapiens genes, from OCR of the figure and alias matching: CAMP

Caption: Model of Gα1 and Gα2 signal transduction pathway interactions. Previous studies have indicated that cAMP stimulates cAMP receptors (CARs) and the Gα2 subunit and that conditioned medium factor (CMF) might stimulate the receptor activating the Gα1 subunit. The Gα2 subunit mediates chemotactic responses and transcription factor (GtaC) translocation. Results of this study suggest that the Gα1 subunit functions in a separate pathway but that there might be common binding sites on other signaling proteins such as regulators of G protein signaling (RGS) or other downstream regulatory proteins that could deplete Gα2 subunits from mediating GtaC translocation in the absence of the Gα1 subunit. The increased translocation of GtaC in gα2− cells upon the loss of Gα1 function implies that another pathway can mediate GtaC translocation in response to cAMP stimulation of cAMP receptors or cAMP receptor-like receptors (CRLs). This alternative pathway has reduced GtaC translocation compared the Gα2 mediated pathway and must be inhibited by the Gα1 and Gα2 subunits
